MNXR122995: RXN-9798.c

Reaction: (25S)-3alpha,7alpha,12alpha-trihydroxy-5beta-cholestan-26-oyl-CoA (MNXM1103883) + Acceptor (MNXM8975) = (24E)-3alpha,7alpha,12alpha-trihydroxy-5beta-cholest-24-en-26-oyl-CoA (MNXM2747) + a reduced two electron carrier (MNXM36)
Not balanced or not checked.
Compounds:
- (25S)-3alpha,7alpha,12alpha-trihydroxy-5beta-cholestan-26-oyl-CoA (MNXM1103883; chebi:77251), C48H76N7O20P3S, charge -4, SMILES C[C@H](CCC[C@H](C)C(=O)SCCNC(=O)CCNC(=O)[C@H](O)C(C)(C)COP(=O)([O-])OP(=O)([O-])OC[C@H]1O[C@@H](N2C=NC3=C2N=CN=C3N)[C@H](O)[C@@H]1OP(=O)([O-])[O-])[C@H]1CC[C@H]2[C@@H]3[C@H](O)C[C@@H]4C[C@H](O)CC[C@]4(C)[C@H]3C[C@H](O)[C@]12C
- Acceptor (MNXM8975; keggC:C00028)
- (24E)-3alpha,7alpha,12alpha-trihydroxy-5beta-cholest-24-en-26-oyl-CoA (MNXM2747; chebi:59879), C48H74N7O20P3S, charge -4, SMILES C/C(=C\CC[C@@H](C)[C@H]1CC[C@H]2[C@@H]3[C@H](O)C[C@@H]4C[C@H](O)CC[C@]4(C)[C@H]3C[C@H](O)[C@]12C)C(=O)SCCNC(=O)CCNC(=O)[C@H](O)C(C)(C)COP(=O)([O-])OP(=O)([O-])OC[C@H]1O[C@@H](N2C=NC3=C2N=CN=C3N)[C@H](O)[C@@H]1OP(=O)([O-])[O-]
- a reduced two electron carrier (MNXM36; metacycM:Donor-H2), H4*, charge 0, SMILES [H][*]([H])([H])[H]
EC numbers: 1.17.99.-; 1.3.99

The same reaction in each source database:
- MetaCyc RXN-9798: (25S)-3alpha,7alpha,12alpha-trihydroxy-5beta-cholestanoyl-CoA + an oxidized electron carrier => (24E)-3alpha,7alpha,12alpha-trihydroxy-5beta-cholest-24-enoyl-CoA + a reduced two electron carrier
- ModelSEED rxn25842 (RXN-9798.c): (25S)-3alpha,7alpha,12alpha-Trihydroxy-5beta-cholestan-26-oyl-CoA + Acceptor = (24E)-3alpha,7alpha,12alpha-trihydroxy-5beta-cholest-24-enoyl-CoA + Donor-H2
- ModelSEED rxn25843 (RXN-9798.x): (25S)-3alpha,7alpha,12alpha-Trihydroxy-5beta-cholestan-26-oyl-CoA + Acceptor = (24E)-3alpha,7alpha,12alpha-trihydroxy-5beta-cholest-24-enoyl-CoA + Donor-H2
